Pathway: peptidoglycan biosynthesis
Organism: Mycobacterium ulcerans (strain Agy99)

Class: Cell wall biogenesis

Member: D-alanine--D-alanine ligase, gene ddl (MUL_1976), UniProt A0PQ03, EC 6.3.2.4
  2 D-alanine + ATP = D-alanyl-D-alanine + ADP + phosphate + H(+) [RHEA:11224]
  Cofactors: Mg(2+), Mn(2+)
  Location: Cytoplasm
  Evidence for the pathway: by sequence model
Member: Phospho-N-acetylmuramoyl-pentapeptide-transferase, gene mraY (MUL_3504), UniProt A0PTJ0, EC 2.7.8.13
  UDP-N-acetyl-alpha-D-muramoyl-L-alanyl-gamma-D-glutamyl-meso-2,6-diaminopimeloyl-D-alanyl-D-alanine + di-trans,octa-cis-undecaprenyl phosphate = di-trans,octa-cis-undecaprenyl diphospho-N-acetyl-alpha-D-muramoyl-L-alanyl-D-glutamyl-meso-2,6-diaminopimeloyl-D-alanyl-D-alanine + UMP [RHEA:28386]
  Cofactors: Mg(2+)
  Location: Cell membrane; Multi-pass membrane protein
  Function: Catalyzes the initial step of the lipid cycle reactions in the biosynthesis of the cell wall peptidoglycan: transfers peptidoglycan precursor phospho-MurNAc-pentapeptide from UDP-MurNAc-pentapeptide onto the lipid carrier undecaprenyl phosphate, yielding undecaprenyl-pyrophosphoryl-MurNAc-pentapeptide, known as lipid I.
  Evidence for the pathway: by sequence model
Member: UDP-N-acetylenolpyruvoylglucosamine reductase, gene murB (MUL_4552), UniProt A0PVY7, EC 1.3.1.98
  UDP-N-acetyl-alpha-D-muramate + NADP(+) = UDP-N-acetyl-3-O-(1-carboxyvinyl)-alpha-D-glucosamine + NADPH + H(+) [RHEA:12248]
  Cofactors: FAD
  Location: Cytoplasm
  Evidence for the pathway: by sequence model
Member: UDP-N-acetylmuramate--L-alanine ligase, gene murC (MUL_3500), UniProt A0PTI6, EC 6.3.2.8
  UDP-N-acetyl-alpha-D-muramate + L-alanine + ATP = UDP-N-acetyl-alpha-D-muramoyl-L-alanine + ADP + phosphate + H(+) [RHEA:23372]
  Location: Cytoplasm
  Function: Cell wall formation.
  Evidence for the pathway: by sequence model
Member: UDP-N-acetylglucosamine--N-acetylmuramyl-(pentapeptide) pyrophosphoryl-undecaprenol N-acetylglucosamine transferase, gene murG (MUL_3501), UniProt A0PTI7, EC 2.4.1.227
  di-trans,octa-cis-undecaprenyl diphospho-N-acetyl-alpha-D-muramoyl-L-alanyl-D-glutamyl-meso-2,6-diaminopimeloyl-D-alanyl-D-alanine + UDP-N-acetyl-alpha-D-glucosamine = di-trans,octa-cis-undecaprenyl diphospho-[N-acetyl-alpha-D-glucosaminyl-(1->4)]-N-acetyl-alpha-D-muramoyl-L-alanyl-D-glutamyl-meso-2,6-diaminopimeloyl-D-alanyl-D-alanine + UDP + H(+) [RHEA:31227]
  Location: Cell membrane; Peripheral membrane protein; Cytoplasmic side
  Evidence for the pathway: by sequence model
Member: Glutamate racemase, gene murI (MUL_3925), UniProt A0PUH6, EC 5.1.1.3
  L-glutamate = D-glutamate [RHEA:12813]
  Function: Provides the (R)-glutamate required for cell wall biosynthesis.
  Evidence for the pathway: by sequence model
